# FMN-dependent NADH-azoreductase 2, AzoR2 (azoR2, PA1962)

Organism: Pseudomonas aeruginosa PAO1
Location: Cytoplasmic
General function: oxidation-reduction process
Specific function: oxidoreductase activity, acting on other nitrogenous compounds as donors, oxidoreductase activity, acting on NAD(P)H, quinone or similar compound as acceptor

## Gene Ontology
Function: oxidoreductase activity, acting on other nitrogenous compounds as donors; oxidoreductase activity, acting on NAD(P)H, quinone or similar compound as acceptor
Process: oxidation-reduction process